A KEGG ortholog group

## Functional classification
- KEGG Orthology (KO) > Brite Hierarchies > Protein families: metabolism > Peptidases and inhibitors
- Peptidases and inhibitors > Metallo peptidases > Family M43: cytophagalysin family

This ortholog is pappalysin-2.
KEGG ortholog K08647
Symbol: PAPPA2
EC: 3.4.24.-

## Genes in model organisms
- Homo sapiens (human): PAPPA2
- Mus musculus (house mouse): Pappa2
- Rattus norvegicus (rat): Pappa2
- Danio rerio (zebrafish): pappa2

## References
- Overgaard MT et al. Pregnancy-associated plasma protein-A2 (PAPP-A2), a novel insulin-like growth factor-binding protein-5 proteinase. J Biol Chem 276:21849-53 (2001) PMID:11264294
